Curated chemical-gene interactions, Comparative Toxicogenomics Database
Organism: organism not stated

Interactions in context:
- TET1 protein results in increased chemical synthesis of the compound (PMID 24619417)
- TET2 protein results in increased chemical synthesis of the compound (PMID 24619417)
- TET3 protein results in increased chemical synthesis of the compound (PMID 24619417)

Compound: 5-hydroxymethylcytosine (MeSH C011865)
